Organism: Homo sapiens

Complexes listed under this subunit:
- GID E3 ubiquitin ligase complex, RMND5B-RANBP10 variant: YPEL5, RANBP10, MAEA, ARMC8, GID4, RMND5B, WDR26, [this subunit], MKLN1 [ComplexPortal; PMID 14755292, 35682545, 33905682]

Subunit: GID8